Type: synthetic organic

Targets:
- mGlu1 receptor [Grm1] (allosteric modulator, negative; pIC50 7.8; rat; PMID 15976016)
- mGlu1 receptor [GRM1] (allosteric modulator, negative; pIC50 6.9; human; PMID 19559036)

Ligand: YM298198